A KEGG ortholog group

Pathways
- Cocaine addiction (map05030)

The ortholog described above: G-protein signaling modulator 1
KEGG ortholog K15839
Symbol: GPSM1, AGS3

Genes in model organisms
- Homo sapiens (human): GPSM1
- Mus musculus (house mouse): Gpsm1
- Rattus norvegicus (rat): Gpsm1
- Danio rerio (zebrafish): gpsm1b

Cross-references
- GO: 0005096

References
- Takesono A et al. Receptor-independent activators of heterotrimeric G-protein signaling pathways. J Biol Chem 274:33202-5 (1999) doi:10.1074/jbc.274.47.33202
- Bowers MS. Activators of G-protein signaling 3: a drug addiction molecular gateway. Behav Pharmacol 21:500-13 (2010) doi:10.1097/FBP.0b013e32833dcfa5
- Lanier SM. AGS proteins, GPR motifs and the signals processed by heterotrimeric G proteins. Biol Cell 96:369-72 (2004) doi:10.1016/j.biolcel.2004.03.012
